Pathway figure: Pyrroloquinoline-Quinone Is More Than an Antioxidant: A Vitamin-like Accessory Factor Important in Health and Disease Prevention
Paper: Pyrroloquinoline-Quinone Is More Than an Antioxidant: A Vitamin-like Accessory Factor Important in Health and Disease Prevention. Karen R. Jonscher, et al. Biomolecules. 2021 Oct;11(10):1441. PMC8533503, F2
Automatic matches of the figure's words to Homo sapiens gene names (unchecked): UCP2, NAMPT, TFAM
Automatic matches of the figure's words to Mus musculus gene names (unchecked): Ucp2, nr, Nampt, Tfam

Caption: PQQ and cellular NAD+. Events elicited by PQQ and NAD+ are highlighted. At the top of the figure, A, niacin-related serum components are depicted that are important in the production of NAD+. Each interacts to generate NAD+ as indicated in the section encircled as B. PQQ plays a role in the process by enhancing the expression of nicotinamide phosphoribosyltransferase (designated as Nampt}. Increasing Nampt activity increases NAD+ cellular levels. NAD+ performs two principal functions; first, as a cofactor for dehydrogenases and reductases, such as lactic acid dehydrogenase (LDH), C, and second, as a co-substrate for sirtuin-catalyzed protein deacetylations as noted in D. Likewise, PQQ is a catalytic cofactor for LDH, C. PQQ facilitates the conversion of lactate to pyruvate. In the nucleus, E, NAD+, as a co-substrate for sirtuins, promotes targeted acetylation or deacetylation of proteins involved in cell signaling. Six examples are enumerated: (1) the LKBl/AMP-Kinase-pathway, important in the regulation of rnitochondriogenesis and rates of P-oxidation, (2) Forkhead box 0 transcription factors (FoxO) important to cellular proliferation and survival, (3) transcription factors involving NF-KB and P53 proteins, which regulate multiple aspects of innate and adaptive immune responsiveness, (4) the Janus kinase-signal transducer and activator of transcription JAK-STAT) pathway essential for processes related to hematopoiesis, lactation, and immune responsiveness, (5) peroxisome proliferator-activated receptor-gamma coactivator (PGC-lα), which plays a central role in cellular metabolism and ATP production and (6) the regulation of the mitochondrial transcription factor (TFAM) and other factors essential for mitochondrial genome replication. Finally, in the mitochondria, F. PQQ and NAD+ profoundly impact oxidative metabolism, ROS control, and heat regulation through events controlled by mitochondrial sirtuins and uncoupling proteins, such as UCP2.
